Reaction pathway for synthesis acetohydrazide derivative of CZT and its coupling with proteins (A) and the coupling reaction mechanism (B)
Synthesis of hapten, generation of specific polyclonal antibody and development of ELISA with high sensitivity for therapeutic monitoring of crizotinib. Mona M. Al-Shehri, et al. PLoS One. 2019;14(2):e0212048. PMC6370279, F1

Reaction pathway for synthesis acetohydrazide derivative of CZT and its coupling with proteins (A) and the coupling reaction mechanism (B). Protein-COOH is the BSA and KLH, EDC is 1-ethyl-3-(3-dimethyl-aminopropyl carbodiimide hydrochloride and NHS is N-hydroxysuccinimide.
